mir430c-17 (ZFIN:ZDB-MIRNAG-090929-229)
GO-CAM causal activity model. Organism: Danio rerio.

Annotated activities:
- dre-mir-430c-17 acts causally upstream of or within ventricular system development [PMID 20448148]